A lipid-related gene of Drosophila melanogaster (LIPID MAPS Proteome Database).

Catalytic Activity: A very-long-chain acyl-CoA + malonyl-CoA = CoA + a very-long-chain 3-oxoacyl-CoA + CO(2).
Similarity: Belongs to the ELO family.
GO function: fatty acid elongase activity (ISS); transferase activity, transferring glycosyl groups (IEA)
GO process: fatty acid elongation (ISS)
GO component: integral component of membrane (IEA)
Domains: ELO family

Name of this entry: CG2781, CG2781 gene product from transcript CG2781-RA (Drosophila melanogaster).